CDH12: innate immunity interactions
Curated in InnateDB. Organism: Homo sapiens.

CDH12 interacts with CEBPD (physical association; CDH12 dna). chromatin immunoprecipitation assay, keratinocyte, breast, PMID 21072181; chromatin immunoprecipitation array, keratinocyte, breast, PMID 21072181